Olfr819 (MGI:MGI:3030653)
GO-CAM causal activity model. Organism: Mus musculus.

Annotated activities:
- Or10u4 acts causally upstream of or within G protein-coupled receptor signaling pathway [sequence alignment: PMID 14611657]
- Or10u4 acts causally upstream of or within sensory perception of smell [sequence alignment: PMID 14611657]
- Or10u4 has olfactory receptor activity [sequence alignment: PMID 14611657]
Other statements:
- Or10u4 (located in membrane) [sequence alignment: PMID 14611657]